bifenthrin
Grapholita molesta, Comparative Toxicogenomics Database, MeSH C099952

Bifenthrin results in decreased activity of protein:
- GSTD1 (PMID 30387866)
